Relations of Homo sapiens FSIP2 in Comparative Toxicogenomics Database, through Pathway Commons

FSIP2 is affected by FR900359 [PMID 37730182]; aflatoxin M1 [PMID 30928695]; bisphenol A [PMID 31601247]; formaldehyde [PMID 27905399]; paracetamol [PMID 26690555, 29067470, 33387578]; sunitinib [PMID 31533062]; thimerosal [PMID 27188386]; urethane [PMID 28818685].